Variant: JAK3 mutation
KEGG variant 3718v1, Homo sapiens
Type: Loss of function
Gene: JAK3  tyrosine-protein kinase JAK3

[Variations]
* mutations; OmimVar: 600173

[Networks]
* JAK-STAT signaling (nt06518)

[Diseases]
* T-B+Severe combined immunodeficiency (H00091)

[References]
* Luo Y et al. JAK-STAT signaling in human disease: From genetic syndromes to clinical inhibition. J Allergy Clin Immunol 148:911-925 (2021) PMID:34625141
